EC 1.1.1.2: alcohol dehydrogenase (NADP+) (BRENDA) (part 6 of 10)

Liu, Y.; Jing, K.; Jiang, X.; Lin, J.; Wang, F.; Cen, P. Asymmetric reduction of ethyl 4-chloro-3-oxobutanoate to ethyl (R)-4-chloro-3-hydroxybutanoate with two co-existing, recombinant Escherichia coli strains (2005), Biotechnol. Lett., 27, 119-125.
Organisms: Sporidiobolus salmonicolor, Sporidiobolus salmonicolor ZJU0307
Protein: ZJU0307 [Sporidiobolus salmonicolor, Sporidiobolus salmonicolor ZJU0307]
Substrates and products: ethyl-4-chloro-3-oxobutanoate + NADPH + H+ -> ethyl-4-chloro-3-hydroxybutanoate + NADP+ [Sporidiobolus salmonicolor, Sporidiobolus salmonicolor ZJU0307]
Cofactors: NADPH [Sporidiobolus salmonicolor]
Specific activity: 0.19 µmol/min/mg (activity of ALR in Escherichia coli M15, pH 6.5, assay mixture including potassium phosphate buffer, NADPH and p-nitrobenzaldehyde) [Sporidiobolus salmonicolor]; 0.42 µmol/min/mg (activiy of ALR in Sporobolomyces salmonicolor, pH 6.5, assay mixture including potassium phosphate buffer, NADPH and p-nitrobenzaldehyde) [Sporidiobolus salmonicolor]; 6.57 µmol/min/mg (activiy of ALR in Eschericher coli M15 with the plasmid pQE30-alr0307, pH 6.5, assay mixture including potassium phosphate buffer, NADPH and p-nitrobenzaldehyde) [Sporidiobolus salmonicolor]
Temperature optimum: 30 °C (assay temperature) [Sporidiobolus salmonicolor]
Cloning: expressed in Escherichia coli M15, plasmid pQE30-alr0307, cultivation in LB medium, ampicillin, kanamycin, 37°C [Sporidiobolus salmonicolor]

Petroval, T.; Steuber, H.; Hazemann, I.; Cousido-Siah, A.; Mitschler, A.; Chung, R.; Oka, M.; Klebe, G.; El-Kabbani, O.; Joachimiak, A.; Podjarny, A. Factorizing selectivity determinants of inhibitor binding toward aldose and aldehyde reductases: structural and thermodynamic properties of the aldose reductase mutant Leu300Pro-fidarestat complex (2005), J. Med. Chem., 48, 5659-5665.
Organisms: Sus scrofa
Cofactors: NADPH
Inhibitors (-): fidarestat (van der Waals contacts, with residues His110, Tyr48, and Trp111)
Names used: ALR1

Schlieben, N.H.; Niefind, K.; Mueller, J.; Riebel, B.; Hummel, W.; Schomburg, D. Atomic resolution of R-specific alcohol dehydrogenase from Lactobacillus brevis provide the structual bases of its substrate and cosubstrate specificity (2005), J. Mol. Biol., 349, 801-813.
Organisms: Levilactobacillus brevis
Substrates and products: acetophenone + NADH + H+ <=> 1-phenylethanol + NAD+ (recombinant mutant G37D; product: recombinate mutant G37D); acetophenone + NADPH + H+ <=> 1-phenylethanol + NADP+ (recombinant wild-type; product: recombinant wild-type); phenylethanol + NADP+ <=> phenylacetaldehyde + NADPH + H+
Cofactors: NAD+; NADH; NADP+; NADPH
KM: 0.015 mM for NADP+ (reduction, recombinant wild-type, 30°C, pH 7.0); 0.04 mM for NADPH (oxidation, recombinante wild-typ, 30°C, pH 7.0); 0.75 mM for NAD+ (reduction, recombinant mutant G37D, 30°C, pH 7.0); 1.6 mM for NADH (oxidation, recombinante mutant G37D, 30°C, pH 7.0); 2.8 mM for acetophenone (cofactor NADPH, reduction, recombinante wild-type, 30°C, pH 7.0); 2.9 mM for 1-phenylethanol (cofactor NADP+, oxidation, recombinate wild-type, 30°C, pH 7.0); 9.1 mM for NADP+ (reduction, recombinant mutant G37D, 30°C, pH 7.0); 10.8 mM for 1-phenylethanol (NAD+, oxidation, recombinante mutant G37D, 30°C, pH 7.0); 10.9 mM for acetophenone (cofactor NADH, reduction, recombinante mutant G37D, 30°C, pH 7.0); 55.5 mM for 1-phenylethanol (cofactor NADP+, oxidation, recombinate mutant G37D, 30°C, pH 7.0)
kcat: 4.4 s-1 for NADP+ (reduction, recombinant wild-type, 30°C, pH 7.0); 5.4 s-1 for Phenylethanol (oxidation, cosubstrate NADP+, recombinant wild-type, 30°C, pH 7.0); 5.9 s-1 for NADP+ (reduction, recombinant mutant G37D, 30°C, pH 7.0); 8.2 s-1 for Phenylethanol (oxidation, cosubstrate NADP+, recombinant mutant G37D, 30°C, pH 7.0); 9.5 s-1 for Phenylethanol (oxidation, cosubstrate NAD+, recombinant mutant G37D, 30°C, pH 7.0); 9.9 s-1 for NAD+ (reduction, recombinant mutant G37D, 30°C, pH 7.0); 35.7 s-1 for acetophenone (cofactor NADH, reduction, recombinant mutant G37Dm 30°C, pH 7.0); 36.6 s-1 for NADH (oxidation, recombinant mutant G37D, 30°C, pH 7.0); 38.1 s-1 for NADPH (oxidation, recombinant wild-type, 30°C, pH 7.0); 44.5 s-1 for acetophenone (cofactor NADPH, reduction, recombinant wild-type, 30°C, pH 7.0)
Variants: G37D (regular PCR with site-specific mutation for both DNA strands, the gene is divided into two separate amplification products, preference for NAD+ rather than NADP+, depends on an a interaction between the adenosine ribose moiety of NAD+ and the inserted aspartate side chain)
pH optimum: 7
Temperature optimum: 30 °C
Crystal structure: 16°C, wild-type RADH: 15 mg/ml stock solution (21% polyethyleneglycol monomethyl ether 550, 0.1 M Tris-HCl, 50 nM MgCl2, 40 mM acetophenone, 10 mM NADP+), growth for 3 weeks, max. size 0.25 mm x 0.25 mm x 1.0 mm, RADH-G37D: 21 mg/ml stock solution (methyl-2,4-pentanediol, 20% polyethyleneglycol 400 or polyethyleneglycol monomethyl ether 550, 0.1 M Hepes, 50 mM MgCl2 59 mM 1-phenylethanol, 25 mM NADH), growth 1 week, max. size 0.4 mm x 0.5 mm x 1.7 mm
Cloning: cloned into the pkk177-3H vector, transformation in Escherichia coli
Names used: RADH

Jing, K.; Xu, Y.; Liu, Y.; Jiang, X.; Peng, L.; Cen, P. Efficient production of recombinant aldehyde reductase and its application for asymmetric reduction of ethyl-4-chloro-3-oxobutanoate to ethyl (R)-4-hydoxybutanoate (2005), Prep. Biochem. Biotechnol., 35, 203-215.
Organisms: Sporidiobolus salmonicolor, Sporidiobolus salmonicolor ZJUB 105
Protein: ZJUB 105 [Sporidiobolus salmonicolor, Sporidiobolus salmonicolor ZJUB 105]
Substrates and products: ethyl-4-chloro-3-oxobutanoate + NADPH + H+ -> ethyl-4-chloro-3-hydroxybutanoate + NADP+ [Sporidiobolus salmonicolor, Sporidiobolus salmonicolor ZJUB 105]
Cofactors: NADPH [Sporidiobolus salmonicolor]
Specific activity: 6.48 µmol/min/mg (activity of ALR in Escherichia coli M15, the enzyme activity is fifteen times higher than thatof Sporobolomyces salmonicolor ZJUB 105) [Sporidiobolus salmonicolor]
Cloning: expression in Escherichia coli M15, plasmid pQE30-ALR [Sporidiobolus salmonicolor]

Short, D.M.; Lyon, R.; Watson, D.G.; Barski, O.A.; McGarvie, G.; Ellis, E.M. Metabolism of trans, trans-muconaldehyde, acytotoxic metabolite of benzene, in mouse liver by alcohol dehydrogenase Adh1 and aldehyde reductase AKR1A4 (2006), Toxicol. Appl. Pharmacol., 210, 163-170.
Organisms: Mus musculus
Substrates and products: (2E,4E)-hexa-2,4-dienal + NAD(P)H + H+ -> (2E,4E)-6-hydroxyhexa-2,4-dienal + NAD(P)+
Cofactors: NADPH
Inhibitors (-): pyrazole
Ki: for pyrazole (substrate: (2E,4E)-hexa-2,4-dienal, uncompetitive inhibition)
KM: 15 mM for (2E,4E)-hexa-2,4-dienal (pH 7.4, 25°C, with NAD(P)H)
Source tissue: liver
Temperature optimum: 25 °C (assay temperature)
Cloning: expression in vector pET28a
Names used: AKR1A4

Ying, X.; Wang, Y.; Badiei, H.R.; Karanassios, V.; Ma, K. Purification and characterization of an iron-containing alcohol dehydrogenase in extremely thermophilic bacterium Thermotoga hypogea (2007), Arch. Microbiol., 187, 499-510.
Organisms: Pseudothermotoga hypogea
Natural substrates and products: aldehyde + NADPH + H+ -> alcohol + NADP+ (the physiological role of this enzyme is likely to catalyze the reduction of aldehydes to alcohols)
Substrates and products: 1,3-propanediol + NADP+ -> ?; 1,4-butanediol + NADP+ -> ?; 1,5-pentanediol + NADP+ -> ?; 1-butanol + NADP+ -> butanal + NADPH + H+; 1-butanol + NADP+ <=> butyraldehyde + NADPH + H+; 1-heptanol + NADP+ -> heptanal + NADPH + H+; 1-octanol + NADP+ -> octanal + NADPH + H+; 1-pentanol + NADP+ -> n-pentanal + NADPH + H+; 1-propanol + NADP+ -> ?; 2-phenylethanol + NADP+ -> phenylacetaldehyde + NADPH + H+; ethanol + NADP+ <=> acetaldehyde + NADPH + H+; hexyl alcohol + NADP+ -> hexanal + NADPH + H+; methylglyoxal + NADPH -> ?; no activity with methanol, 2-propanol, 2-butanol and acetone
Metals and ions: Iron (a fully active enzyme contains iron of 1.02 gatoms/subunit)
KM: 0.006 mM for NADPH (pH 8.0, 80°C); 0.02 mM for NADP+ (pH 11.0, 80°C); 0.45 mM for Butyraldehyde (pH 8.0, 80°C); 1.9 mM for butanol (pH 11.0, 80°C); 3.1 mM for acetaldehyde (pH 8.0, 80°C); 9.7 mM for ethanol (pH 11.0, 80°C)
kcat: 14 s-1 for ethanol (pH 11.0, 80°C); 15 s-1 for acetaldehyde (pH 8.0, 80°C); 48 s-1 for butanol (pH 11.0, 80°C); 48 s-1 for Butyraldehyde (pH 8.0, 80°C); 50 s-1 for NADP+ (pH 11.0, 80°C); 52 s-1 for NADPH (pH 8.0, 80°C)
Specific activity: 57 µmol/min/mg
Subunits: dimer (2 * 40000, SDS-PAGE)
Molecular weight: 40000 Da (2 * 40000, SDS-PAGE); 70000 Da (gel filtration)
pH optimum: 8 (production of alcohol); 11 (oxidation of alcohol)
Temperature optimum: 95 °C (activity increases along with the rise of temperature up to 95°C)
Thermal stability: 70 °C (half-life: 10 h)
Oxidation stability: the enzyme is oxygen sensitive. Loss of enzyme activity by exposure to oxygen could be recovered by incubation with dithiothreitol and Fe2+

Wolberg, M.; Filho, M.V.; Bode, S.; Geilenkirchen, P.; Feldmann, R.; Liese, A.; Hummel, W.; Mueller, M. Chemoenzymatic synthesis of the chiral side-chain of statins: application of an alcohol dehydrogenase catalysed ketone reduction on a large scale (2008), Bioprocess Biosyst. Eng., 31, 183-191.
Organisms: Levilactobacillus brevis
Substrates and products: the chemoenzymatic synthesis of the tert-butyl (S)-6-chloro-5-hydroxy-3-ketohexanoate, a highly regio- and enantioselective reduction of a beta,delta-diketohexanoate ester, is catalyzed by the enzyme. The chlorinated diketo ester is converted to the general statin precursor acetonide via the hydroxy keto ester and hydroxyhexanoate, the reaction is reversible, overview
Cofactors: NADP+ (dependent on)
Application: synthesis (the NADP(H)-dependent enzyme is useful in the selective chemoenzymatic synthesis of the tert-butyl (S)-6-chloro-5-hydroxy-3-ketohexanoate, a highly regio- and enantioselective reduction of a beta,delta-diketohexanoate ester, scale up of the continous fed-batch method, overview)
Names used: LBADH; NADP(H)-dependent alcohol dehydrogenase

Perez, J.M.; Arenas, F.A.; Pradenas, G.A.; Sandoval, J.M.; Vasquez, C.C. Escherichia coli YqhD exhibits aldehyde reductase activity and protects from the harmful effect of lipid peroxidation-derived aldehydes (2008), J. Biol. Chem., 283, 7346-7353.
Organisms: Escherichia coli
Protein: gene yphD
Natural substrates and products: YqhD mediates resistance to potassium tellurite and other reactive oxygen species elicitors in Escherichia coli, and protects from protein oxidation, YqhD lowers toxic acrolein concentrations, overview
Substrates and products: acetaldehyde + NADPH + H+ <=> ethanol + NADP+; acrolein + NADPH <=> propenol + NADP+; butanaldehyde + NADPH <=> butanol + NADP+; malondialdehyde + NADPH <=> ?; YqhD does not show any detectable enzymatic activity when tested with short-chain alcohols as substrates, e.g. on methanol, ethanol, propanol, butanol, or isopropanol; propanaldehyde + NADPH <=> propanol + NADP+
Cofactors: NADPH (dependent on)
KM: 0.67 mM for butanaldehyde (pH 7.0, 37°C); 1.78 mM for malondialdehyde (pH 7.0, 37°C); 3.31 mM for propionaldehyde (pH 7.0, 37°C); 4.81 mM for acrolein (pH 7.0, 37°C); 28.47 mM for acetaldehyde (pH 7.0, 37°C)
kcat: 45.1 s-1 for propionaldehyde (pH 7.0, 37°C); 53.5 s-1 for acetaldehyde (pH 7.0, 37°C); 59.5 s-1 for butanaldehyde (pH 7.0, 37°C); 60.1 s-1 for malondialdehyde (pH 7.0, 37°C); 62.5 s-1 for acrolein (pH 7.0, 37°C)
Variants: a yqhD knockout mutant does not confer resistance to potassium tellurite and other ROS elicitors
pH optimum: 7 (assay at)
Temperature optimum: 37 °C (assay at)
Cloning: expression of wild-type and mutant enzymes
Names used: NADPH-dependent aldehyde reductase; YqhD

Goihberg, E.; Dym, O.; Tel-Or, S.; Shimon, L.; Frolow, F.; Peretz, M.; Burstein, Y. Thermal stabilization of the protozoan Entamoeba histolytica alcohol dehydrogenase by a single proline substitution (2008), Proteins, 72, 711-719.
Organisms: Entamoeba histolytica, Thermoanaerobacter brockii
Protein: ADH1 (P35630) [Entamoeba histolytica]; adh (P14941) [Thermoanaerobacter brockii]
Substrates and products: 2-butanol + NADP+ -> ? [Thermoanaerobacter brockii, Entamoeba histolytica]
Variants: D275P (mutation significantly enhances the thermal stability of EhADH1) [Entamoeba histolytica]; P275D (mutation reduces the thermostability of the enzyme) [Thermoanaerobacter brockii]
Thermal stability: 76 °C (1 h, 50% loss of activity of wild-type enzyme) [Thermoanaerobacter brockii, Entamoeba histolytica]; 87 °C (1 h, 50% loss of activity of mutant enzyme D275P) [Thermoanaerobacter brockii, Entamoeba histolytica]
Crystal structure: crystals of D275PEhADH1 are grown using the hanging-drop vapor-diffusion method at 20°C. Crystal structure of the thermostabilized mutant D275P-EhADH1 suggests that a proline residue at position 275 thermostabilizes the enzymes by reducing flexibility and by reinforcing hydrophobic interactions at the dimerdimer interface of the tetrameric ADH [Entamoeba histolytica]; crystals of P275DTbADH1 are grown using the hanging-drop vapor-diffusion method at 20°C. Crystal structure of the thermostabilized mutant P275D-EhADH1 suggests that a proline residue at position 275 thermostabilizes the enzymes by reducing flexibility and by reinforcing hydrophobic interactions at the dimerdimer interface of the tetrameric ADH [Thermoanaerobacter brockii]
Cloning: expression in Escherichia coli, wild-type and mutant enzyme [Thermoanaerobacter brockii, Entamoeba histolytica]
Purification: wild-type and mutant enzyme [Thermoanaerobacter brockii, Entamoeba histolytica]
Names used: EhADH1 [Entamoeba histolytica]; TbADH1 [Thermoanaerobacter brockii]

Wahlen, B.D.; Oswald, W.S.; Seefeldt, L.C.; Barney, B.M. Purification, characterization, and potential bacterial wax production role of an NADPH-dependent fatty aldehyde reductase from Marinobacter aquaeolei VT8 (2009), Appl. Environ. Microbiol., 75, 2758-2764.
Organisms: Marinobacter nauticus VT8
Substrates and products: cis-11-hexadecenal + NADPH => cis-11-hexadecenol + NADP+ (87% relative activity); decanal + NADPH => decanol + NADP+ (no detectable catalysis of the reverse reaction, the oxidation of decanol by NADP+. 100% relative activity); dodecanal + NADPH => dodecanol + NADP+ (55% relative activity); no activity with butanal, hexanal and benzaldehyde
Cofactors: NADP+; NADPH
Inhibitors (-): ascorbic acid (in 100 mM MES buffer (pH 6.5) with 200 mM NADPH, 0.25 mM decanal, and 125 microg of FALDR fusion protein. 1 mM inhibits by 24%); beta-mercaptoethanol (in 100 mM MES buffer (pH 6.5) with 200 mM NADPH, 0.25 mM decanal, and 125 microg of FALDR fusion protein. 1 mM inhibits by 25%); diethyldithiocarbamate (in 100 mM MES buffer (pH 6.5) with 200 mM NADPH, 0.25 mM decanal, and 125 microg of FALDR fusion protein. 1 mM inhibits by 50%, 0.25 mM inhibits by 39%); dipyridyl (in 100 mM MES buffer (pH 6.5) with 200 mM NADPH, 0.25 mM decanal, and 125 microg of FALDR fusion protein. 1 mM inhibits by 54%, 0.25 mM inhibits by 41%); Dithionite (in 100 mM MES buffer (pH 6.5) with 200 mM NADPH, 0.25 mM decanal, and 125 microg of FALDR fusion protein. 1 mM inhibits by 75%, 0.25 mM inhibits by 92%); dithiothreitol (in 100 mM MES buffer (pH 6.5) with 200 mM NADPH, 0.25 mM decanal, and 125 microg of FALDR fusion protein. 1 mM inhibits by 24%); Dodecanol (in 100 mM MES buffer (pH 6.5) with 200 mM NADPH, 0.25 mM decanal, and 125 microg of FALDR fusion protein. 1 mM inhibits by 46%, 0.25 mM inhibits by 45%); EDTA (in 100 mM MES buffer (pH 6.5) with 200 mM NADPH, 0.25 mM decanal, and 125 microg of FALDR fusion protein. 1 mM inhibits by 19%)
KM: 0.177 mM for cis-11-hexadecenal
Specific activity: 0.085 µmol/min/mg (highest specific activity for the reduction of decanal)
Subunits: monomer (1 * 57000, SDS-PAGE)
Molecular weight: 57000 Da (1 * 57000, SDS-PAGE)
pH optimum: 6.3
pH range: 6.3-8
Cloning: expressed in Escherichia coli strain TB1 as a fusion protein with the maltose binding protein on the N-terminus
Purification: to near homogeneity by amylose affinity chromatography
Application: industry (possible uses of this enzyme in the production of wax esters)
Names used: NADPH-dependent FALDR; NADPH-dependent fatty aldehyde reductase

Carbone, V.; Chung, R.; Endo, S.; Hara, A.; El-Kabbani, O. Structure of aldehyde reductase in ternary complex with coenzyme and the potent 20alpha-hydroxysteroid dehydrogenase inhibitor 3,5-dichlorosalicylic acid: implications for inhibitor binding and selectivity (2008), Arch. Biochem. Biophys., 479, 82-87.
Organisms: Sus scrofa
Protein: AKR1A1 (P50578)
Substrates and products: DL-glyceraldehyde + NADPH + H+ -> glycerol + NADP+
Cofactors: NADPH
Inhibitors (-): 20alpha-hydroxysteroid dehydrogenase (competitive inhibition, the inhibitor forms a 10fold stronger binding interaction with the catalytic residue (Tyr55), non-conserved hydrogen bonding interaction with His222, and additional van der Waals contacts with the non-conserved C-terminal residues Leu306, Leu308 and Phe311 that contribute to the inhibitor's selectivity advantage for 20alpha-hydroxysteroid dehydrogenase over 3,5-dichlorosalicylic acid); 3,5-dichlorosalicylic acid (mixed type of competitive and non-competitive patterns with respect to the substrate. The inhibitor forms a network of hydrogen bonds with the active site residues Trp22, Tyr50, His113, Trp114 and Arg312. Is a less potent inhibitor of ALR1 (256fold) when compared to 20alpha-hydroxysteroid dehydrogenase)
IC50: 0.000044 mM for 20alpha-hydroxysteroid dehydrogenase; 0.011 mM for 3,5-dichlorosalicylic acid
Source tissue: kidney
Crystal structure: at 22°C by vapor-diffusion using the hanging drop method. ALR1 in ternary complex with the coenzyme NADPH and 3,5-dichlorosalicylic acid, at a resolution of 2.41 A
Purification: to homogeneity
Names used: aldehyde reductase; ALR1

Quynh, C.T.; Iijima, Y.; Morimitsu, Y.; Kubota, K. Aliphatic aldehyde reductase activity related to the formation of volatile alcohols in Vietnamese coriander leaves (2009), Biosci. Biotechnol. Biochem., 73, 641-647.
Organisms: Persicaria odorata
Substrates and products: heptanal + NADPH + H+ -> heptanol + NADP+
Cofactors: NADH (final content of heptanol formed with the addition of NADH as the coenzyme is much more than twice that with NADPH); NADPH
Inhibitors (-): 1,10-phenanthroline (in 250 mM glycine-NaOH buffer (pH 9.0), purified water and 20 mM heptanal, at 5 mM inhibits by 16% and at 10 mM inhibits by 68% in the presence of 10 mM NADH, at 5 mM inhibits by 25% and at 10 mM inhibits by 63% in the presence of 10 mM NADPH); p-hydroxymercuribenzoate (in 250 mM glycine-NaOH buffer (pH 9.0), purified water and 20 mM heptanal, at 10 mM inhibits by 100% in the presence of 10 mM NADH, at 10 mM inhibits by 95% and at 15 mM inhibits by 100% in the presence of 10 mM NADPH)
Source tissue: leaf
pH optimum: 8 (in Na-phosphate buffer with heptanal as substrate); 8.5-9 (in glycineNaOH buffer with heptanal as substrate)
Application: industry (expression and strength of the alipathic aldehyde reductase activity are strongly correlated with the flavor quality of the herb Vietnamese coriander)
Names used: alipathic aldehyde reductase

Machielsen, R.; Leferink, N.G.; Hendriks, A.; Brouns, S.J.; Hennemann, H.G.; Daussmann, T.; van der Oost, J. Laboratory evolution of Pyrococcus furiosus alcohol dehydrogenase to improve the production of (2S,5S)-hexanediol at moderate temperatures (2008), Extremophiles, 12, 587-594.
Organisms: Pyrococcus furiosus
Substrates and products: 2,5-hexanedione + NADP+ <=> (2S,5S)-hexanediol + NADPH + H+; 2-butanone + NADP+ <=> 2-butanol + NADPH + H+; 2-pentanone + NADP+ <=> 2-pentanol + NADPH + H+; 2-propanone + NADP+ <=> 2-propanol + NADPH + H+; pyruvaldehyde + NADP+ <=> ? + NADPH + H+
Cofactors: NADP+
KM: 0.1 mM for NADPH (mutant enzyme R11L/A180V, at 70°C); 0.2 mM for NADP+ (wild type enzyme, at 70°C); 0.4 mM for NADPH (wild type enzyme, at 70°C); 0.7 mM for NADP+ (mutant enzyme R11L/A180V, at 70°C); 1.2 mM for Pyruvaldehyde (wild type enzyme, at 70°C); 4.2 mM for Pyruvaldehyde (mutant enzyme R11L/A180V, at 70°C); 5.4 mM for (2S,5S)-hexanediol (wild type enzyme, at 70°C); 30.3 mM for 2-Pentanol (wild type enzyme, at 70°C); 51.1 mM for 2-Pentanol (mutant enzyme R11L/A180V, at 70°C); 56.4 mM for 2,5-hexanedione (wild type enzyme, at 70°C); 79 mM for 2,5-hexanedione (mutant enzyme R11L/A180V, at 70°C); 327.6 mM for (2S,5S)-hexanediol (mutant enzyme R11L/A180V, at 70°C)
Specific activity: 0.06 µmol/min/mg (mutant enzyme N86D/R213I, using 2-pentanol as substrate, at 30°C); 0.07 µmol/min/mg (mutant enzyme N86D/R213I, using (2S,5S)-hexanediol as substrate, at 30°C); 0.07 µmol/min/mg (mutant enzyme N86D/R213I, using 2-propanol as substrate, at 30°C); 0.08 µmol/min/mg (mutant enzyme K209T, using 2-hexanedione as substrate, at 30°C); 0.09 µmol/min/mg (mutant enzyme N86D/R213I, using 2-butanol as substrate, at 30°C); 0.09 µmol/min/mg (wild type enzyme, using 2-hexanedione as substrate, at 30°C); 0.11 µmol/min/mg (wild type enzyme, using 2-propanol as substrate, at 30°C); 0.12 µmol/min/mg (mutant enzyme A18P/K40N/Q165H/D182H/E202G/R219M, using 2-hexadione as substrate, at 30°C); 0.12 µmol/min/mg (mutant enzyme N86D/R213I, using 2-hexanedione as substrate, at 30°C); 0.14 µmol/min/mg (mutant enzyme V66A/L176P/Y229H, using 2-hexanedione as substrate, at 30°C); 0.15 µmol/min/mg (mutant enzyme K209T, using 2-propanol as substrate, at 30°C); 0.16 µmol/min/mg (wild type enzyme, using 2-butanol as substrate, at 30°C); 0.17 µmol/min/mg (mutant enzyme T153A, using 2-propanol as substrate, at 30°C); 0.18 µmol/min/mg (mutant enzyme T153A, using 2-hexanedione as substrate, at 30°C); 0.19 µmol/min/mg (mutant enzyme V66A/L176P/Y229H, using 2-propanol as substrate, at 30°C); 0.2 µmol/min/mg (mutant enzyme A18P/K40N/Q165H/D182H/E202G/R219M, using 2-propanol as substrate, at 30°C); 0.2 µmol/min/mg (mutant enzyme L176P, using 2-hexanedione as substrate, at 30°C); 0.24 µmol/min/mg (mutant enzyme T153A, using 2-butanol as substrate, at 30°C); 0.33 µmol/min/mg (mutant enzyme V66A/L176P/Y229H, using 2-butanol as substrate, at 30°C); 0.35 µmol/min/mg (mutant enzyme K209T, using 2-butanol as substrate, at 30°C); 0.43 µmol/min/mg (mutant enzyme L176P, using 2-propanol as substrate, at 30°C); 0.57 µmol/min/mg (mutant enzyme L176P, using 2-butanol as substrate, at 30°C); 0.6 µmol/min/mg (mutant enzyme A18P/K40N/Q165H/D182H/E202G/R219M, using 2-butanol as substrate, at 30°C); 0.65 µmol/min/mg (mutant enzyme K209T, using 2-pentanol as substrate, at 30°C); 0.71 µmol/min/mg (mutant enzyme A18P/K40N/Q165H/D182H/E202G/R219M, using (2S,5S)-hexanediol as substrate, at 30°C); 0.73 µmol/min/mg (mutant enzyme L176P, using 2-pentanol as substrate, at 30°C); 0.73 µmol/min/mg (wild type enzyme, using pyruvaldehyde as substrate, at 30°C); 0.78 µmol/min/mg (mutant enzyme N86D/R213I, using pyruvaldehyde as substrate, at 30°C); 0.86 µmol/min/mg (mutant enzyme T153A, using 2-pentanol as substrate, at 30°C); 0.91 µmol/min/mg (wild type enzyme, using (2S,5S)-hexanediol as substrate, at 30°C); 0.95 µmol/min/mg (mutant enzyme R11L/A180V, using 2-hexanedione as substrate, at 30°C); 1.07 µmol/min/mg (mutant enzyme L176P, using pyruvaldehyde as substrate, at 30°C); 1.09 µmol/min/mg (mutant enzyme V66A/L176P/Y229H, using (2S,5S)-hexanediol as substrate, at 30°C); 1.1 µmol/min/mg (mutant enzyme K209T, using (2S,5S)-hexanediol as substrate, at 30°C); 1.11 µmol/min/mg (mutant enzyme A18P/K40N/Q165H/D182H/E202G/R219M, using 2-pentanol as substrate, at 30°C); 1.11 µmol/min/mg (mutant enzyme R11L/A180V, using 2-propanol as substrate, at 30°C); 1.12 µmol/min/mg (mutant enzyme K209T, using pyruvaldehyde as substrate, at 30°C); 1.22 µmol/min/mg (mutant enzyme V66A/L176P/Y229H, using pyruvaldehyde as substrate, at 30°C); 1.24 µmol/min/mg (mutant enzyme L176P, using (2S,5S)-hexanediol as substrate, at 30°C); 1.3 µmol/min/mg (mutant enzyme V66A/L176P/Y229H, using 2-pentanol as substrate, at 30°C); 1.31 µmol/min/mg (mutant enzyme T153A, using (2S,5S)-hexanediol as substrate, at 30°C); 1.47 µmol/min/mg (wild type enzyme, using 2-pentanol as substrate, at 30°C); 1.98 µmol/min/mg (mutant enzyme R11L/A180V, using 2-butanol as substrate, at 30°C); 3 µmol/min/mg (mutant enzyme T153A, using pyruvaldehyde as substrate, at 30°C); 3.23 µmol/min/mg (mutant enzyme R11L/A180V, using (2S,5S)-hexanediol as substrate, at 30°C); 3.37 µmol/min/mg (mutant enzyme A18P/K40N/Q165H/D182H/E202G/R219M, using pyruvaldehyde as substrate, at 30°C)
Specific activity: 3.47 µmol/min/mg (mutant enzyme R11L/A180V, using 2-pentanol as substrate, at 30°C); 7.97 µmol/min/mg (mutant enzyme R11L/A180V, using pyruvaldehyde as substrate, at 30°C)
Variants: A18P/K40N/Q165H/D182H/E202G/R219M (mutant with increased specific activity towards 2,5-hexanedione compared to the wild type enzyme); K209T (mutant with wild type specific activity towards 2,5-hexanedione); L176P (mutant with the highest activity at 30°C with 2,5-hexanedione, the temperature optimum of the mutant is not changed (90°C), but the activity at lower temperature (60°C and below) is clearly increased when compared to the wild type enzyme); N86D/R213I (mutant with increased specific activity towards 2,5-hexanedione compared to the wild type enzyme); R11L/A180V (mutant with the highest activity at 30°C with 2,5-hexanedione, the temperature optimum of the mutant is not changed (90°C), but the activity at lower temperature (60°C and below) is clearly increased when compared to the wild type enzyme, the maximum specific activity of R11L/A180V with 2,5-hexanedione at 30°C is 10fold higher compared to the activity of the wild type enzyme); R11L/A180V (the maximum specific activity of the mutant with 2,5-hexanedione at 30°C is 10fold higher compared to the activity of the wild type enzyme); T153A (mutant with the highest activity at 30°C with 2,5-hexanedione, the temperature optimum of the mutant is not changed (90°C), but the activity at lower temperature (60°C and below) is clearly increased when compared to the wild type enzyme); V66A/L176P/Y229H (mutant with increased specific activity towards 2,5-hexanedione compared to the wild type enzyme)
Subunits: homodimer (2 * 26000)
Molecular weight: 26000 Da (2 * 26000)
Temperature optimum: 30 °C (preferred temperature for production of (2S,5S)-hexanediol, its activity at 30°C does not exceed 5% of its optimal activity, exhibits increased activity at 30°C on the substrate 2,5-hexanedione); 90-100 °C (the temperature optimum of the wild type enzyme is determined to be between 90 and 100°C)
Cloning: expressed in Escherichia coli BL21(DE3) cells
Purification: Q-Sepharose column chromatography
Names used: ADH; AdhA

Ying, X.; Grunden, A.M.; Nie, L.; Adams, M.W.; Ma, K. Molecular characterization of the recombinant iron-containing alcohol dehydrogenase from the hyperthermophilic Archaeon, Thermococcus strain ES1 (2009), Extremophiles, 13, 299-311.
Organisms: Thermococcus sp., Thermococcus sp. ES1
Protein: adh (C1IWT4) [Thermococcus sp., Thermococcus sp. ES1]
Substrates and products: 1-butanol + NADP+ -> butanal + NADPH + H+ (the native enzyme shows 154.6% activity with 1-butanol compared to ethanol) [Thermococcus sp., Thermococcus sp. ES1]; 1-heptanol + NADP+ -> heptanal + NADPH + H+ (the native enzyme shows 94% activity with 1-heptanol compared to ethanol) [Thermococcus sp., Thermococcus sp. ES1]; 1-octanol + NADP+ -> octanal + NADPH + H+ (the native enzyme shows 68.8% activity with 1-octanol compared to ethanol) [Thermococcus sp., Thermococcus sp. ES1]; 1-pentanol + NADP+ -> pentanal + NADPH + H+ (the native enzyme shows 184% activity with 1-pentanol compared to ethanol) [Thermococcus sp., Thermococcus sp. ES1]; 1-propanol + NADP+ -> propanal + NADPH + H+ (the native enzyme shows 120.6% activity with 1-propanol compared to ethanol) [Thermococcus sp.]; 2-phenylethanol + NADP+ -> 2-phenylacetaldehyde + NADPH + H+ (the native enzyme shows 40.2% activity with 2-phenylethanol compared to ethanol) [Thermococcus sp.]; ethanol + NADP+ -> acetaldehyde + NADPH + H+ (the native enzyme shows 100% activity with ethanol) [Thermococcus sp., Thermococcus sp. ES1]; hexyl alcohol + NADP+ -> ? (the native enzyme shows 137.8% activity with hexyl alcohol compared to ethanol) [Thermococcus sp.]
Cofactors: NADP+ [Thermococcus sp.]
Metals and ions: Fe2+ (contains 1.0 g-atom iron per subunit) [Thermococcus sp.]
KM: 0.006 mM for NADPH (recombinant enzyme, with 90 mM ethanol as cosubstrate, in 100 mM EPPS buffer (pH 8.8)) [Thermococcus sp.]; 0.007 mM for NADPH (native enzyme, with 90 mM ethanol as cosubstrate, in 100 mM EPPS buffer (pH 8.8)) [Thermococcus sp.]; 0.84 mM for acetaldehyde (recombinant enzyme, with 0.4 mM NADP+ as cosubstrate, in 100 mM EPPS buffer (pH 8.8)) [Thermococcus sp.]; 1 mM for acetaldehyde (native enzyme, with 0.4 mM NADP+ as cosubstrate, in 100 mM EPPS buffer (pH 8.8)) [Thermococcus sp.]; 9.7 mM for ethanol (recombinant enzyme, with 0.4 mM NADP+ as cosubstrate, in 100 mM EPPS buffer (pH 8.8)) [Thermococcus sp.]; 9.7 mM for NADP+ (recombinant enzyme, with 90 mM ethanol as cosubstrate, in 100 mM EPPS buffer (pH 8.8)) [Thermococcus sp.]; 10.4 mM for ethanol (native enzyme, with 0.4 mM NADP+ as cosubstrate, in 100 mM EPPS buffer (pH 8.8)) [Thermococcus sp.]; 10.4 mM for NADP+ (native enzyme, with 90 mM ethanol as cosubstrate, in 100 mM EPPS buffer (pH 8.8)) [Thermococcus sp.]
kcat: 22.9 s-1 for acetaldehyde (recombinant enzyme, with 0.4 mM NADP+ as cosubstrate, in 100 mM EPPS buffer (pH 8.8)) [Thermococcus sp.]; 23.6 s-1 for acetaldehyde (native enzyme, with 0.4 mM NADP+ as cosubstrate, in 100 mM EPPS buffer (pH 8.8)) [Thermococcus sp.]; 24 s-1 for NADPH (native enzyme, with 90 mM ethanol as cosubstrate, in 100 mM EPPS buffer (pH 8.8)) [Thermococcus sp.]; 24 s-1 for NADPH (recombinant enzyme, with 90 mM ethanol as cosubstrate, in 100 mM EPPS buffer (pH 8.8)) [Thermococcus sp.]; 81 s-1 for ethanol (recombinant enzyme, with 0.4 mM NADP+ as cosubstrate, in 100 mM EPPS buffer (pH 8.8)) [Thermococcus sp.]; 81 s-1 for NADP+ (recombinant enzyme, with 90 mM ethanol as cosubstrate, in 100 mM EPPS buffer (pH 8.8)) [Thermococcus sp.]; 84 s-1 for ethanol (native enzyme, with 0.4 mM NADP+ as cosubstrate, in 100 mM EPPS buffer (pH 8.8)) [Thermococcus sp.]; 84 s-1 for NADP+ (native enzyme, with 90 mM ethanol as cosubstrate, in 100 mM EPPS buffer (pH 8.8)) [Thermococcus sp.]
Specific activity: 5.6 µmol/min/mg (native enzyme from cell-free extract, in 100 mM EPPS buffer (pH 8.8)) [Thermococcus sp.]; 6.8 µmol/min/mg (recombinant enzyme from cell-free extract, in 100 mM EPPS buffer (pH 8.8)) [Thermococcus sp.]; 52.8 µmol/min/mg (recombinant enzyme after 7.8fold purification, in 100 mM EPPS buffer (pH 8.8)) [Thermococcus sp.]; 57 µmol/min/mg (native enzyme after 10.1fold purification, in 100 mM EPPS buffer (pH 8.8)) [Thermococcus sp.]
Subunits: homotetramer (4 * 45000, SDS-PAGE) [Thermococcus sp.]
Molecular weight: 45000 Da (4 * 45000, SDS-PAGE) [Thermococcus sp.]; 176000 Da (recombinant enzyme, gel filtration) [Thermococcus sp.]; 179200 Da (calculated from amino acid sequence) [Thermococcus sp.]; 180000 Da (SDS-PAGE) [Thermococcus sp.]; 182000 Da (native enzyme, gel filtration) [Thermococcus sp.]
pH optimum: 7 (for acetaldehyde reduction) [Thermococcus sp.]; 10.3-10.5 (for ethanol oxidation) [Thermococcus sp.]
pI: 5.5 (calculated from amino acid sequence) [Thermococcus sp.]
Oxidation stability: the enzyme is sensitive to oxygen with a half-life upon exposure to air of about 4 min [Thermococcus sp.]
Cloning: expressed in Escherichia coli BL21 cells [Thermococcus sp.]
Purification: DEAE-Sepharose column chromatography, hydroxyapatite column chromatography, and Superdex 200 gel filtration [Thermococcus sp.]
Names used: ADH [Thermococcus sp.]